Caption: Speculative model of a putative pathway induced by DNMT1 depletion. Schematic shows the effects of DNMT1 depletion perceived by a "sensor" factor (p14ARF) that activates a pathway p53-controlled triggering G1 arrest in normal cells. If p53 or p14ARF are absent or not working properly, cells are unable to sense DNMT1 depletion and, thus, progress in the cell cycle incorrectly with wrong DNA methylation patterns triggering aneuploidy.
Paper: Bypass of cell cycle arrest induced by transient DNMT1 post-transcriptional silencing triggers aneuploidy in human cells. Viviana Barra, et al. Cell Div. 2012;7:2-2. PMC3292948, F7
Pathway figure: Speculative model of a putative pathway induced by DNMT1 depletion
